MNXR205286: reaction in the MetaNetX namespace

Reaction: superoxide (MNXM1107906) + (4Z,7Z,10Z,13Z,16Z,19Z)-docosahexaenoate (MNXM7161) = 8-peroxy-docosahexaenoate (MNXM166710)
Not balanced or not checked.
Compounds:
- superoxide (MNXM1107906; chebi:18421), O2, charge -1, SMILES [O][O-]
- (4Z,7Z,10Z,13Z,16Z,19Z)-docosahexaenoate (MNXM7161; chebi:77016), C22H31O2, charge -1, SMILES CC/C=C\C/C=C\C/C=C\C/C=C\C/C=C\C/C=C\CCC(=O)[O-]
- 8-peroxy-docosahexaenoate (MNXM166710; biggM:CE6420), C22H31O4, charge -1, SMILES CC/C=C/C/C=C/CC/C=C/C=C/C/C(=C/C/C=C/CCC(=O)[O-])OO

The same reaction in each source database:
- VMH HMR_1404: h + 8-peroxy-docosahexaenoate => superoxide + cervonic acid, C22:6 n-3
